mir30a (ZFIN:ZDB-MIRNAG-081210-16)
Organism: Danio rerio
Type: Gene Ontology causal activity model

Annotated activities:
- mir30a acts causally upstream of or within regulation of skeletal muscle fiber development [mutant phenotype: PMID 24634509]
- mir30a acts causally upstream of or within branching involved in blood vessel morphogenesis [mutant phenotype: PMID 23817492]
- mir30a acts causally upstream of or within sprouting angiogenesis [genetic interaction: PMID 23817492]
- mir30a acts causally upstream of or within blood vessel endothelial cell proliferation involved in sprouting angiogenesis [mutant phenotype: PMID 23817492]
- mir30a acts causally upstream of or within miRNA-mediated post-transcriptional gene silencing [direct assay: PMID 23817492]